SLC22A3 (Homo sapiens): relations recorded in Recon X
These relations were computed from reaction records, so a cited paper may support only one of the underlying steps.

SLC22A3 catalyses a step that follows the step catalysed by DBH [PMID 12883891]; HDC [PMID 12883891, 14466899]; MOXD1 [PMID 12883891]; PRDX6 [PMID 9164836, 12883891]; SLC6A2 [PMID 12719981, 12883891]; SLC6A3 [PMID 12719981, 12883891].
SLC22A3 catalyses a step that precedes the step catalysed by AOC1 [PMID 8920635, 9653080, 10344773, 12883891, 15035803]; AOC2 [PMID 8920635, 9653080, 12883891, 15035803]; AOC3 [PMID 8920635, 9653080, 12883891, 15035803]; COMT [PMID 1847521, 9830022, 10064789, 11160877, 12883891, 20858707]; COMTD1 [PMID 12883891]; DBH [PMID 12883891]; HNMT [PMID 7943261, 12883891]; MAOA [PMID 8920635, 9653080, 9830022, 12883891, 15035803, 20858707 and 1 more]; MAOB [PMID 8920635, 9653080, 9830022, 12883891, 15035803, 20858707 and 2 more]; MOXD1 [PMID 12883891]; PNMT [PMID 12883891]; PRDX6 [PMID 9164836, 12883891]; SLC6A2 [PMID 12719981, 12883891]; SLC6A3 [PMID 12719981, 12883891]; SULT1A2 [PMID 11535246, 12883891, 15293241].
SLC22A3 controls transport of the chemical dopaminium(1+) [PMID 12883891]; histaminium [PMID 12883891]; noradrenaline [PMID 12883891].